Goffin2010_L_plantarum_Metabolism (BioModels MODEL1011090000): Pyruvate metabolism
Organism: Lactiplantibacillus plantarum
1 reaction and 1 gene.

- D Lactate + NAD+ <=> H + Nicotinamide adenine dinucleotide reduced + Pyruvate in the cytosol. D lactate dehydrogenase (EC 1.1.1.28), encoded by lp_2057.